MNXR179650: R_Bc3

Reaction: Cellulose_biomass (MNXM497081) = Cellulose (MNXM94643)
Not balanced or not checked.
Compounds:
- Cellulose_biomass (MNXM497081; seedM:cpd29756)
- Cellulose (MNXM94643; seedM:cpd11746)

The same reaction in each source database:
- ModelSEED rxn31110 (R_Bc3): Cellulose = Cellulose_biomass
